# fliZ regulon

Organism: Escherichia coli K-12 MG1655
Source: CoryneRegNet 7

Repressed targets (20):
Operon starting at b1041
  - csgB (b1041), curlin, minor subunit: experimental (RegulonDB)
  - csgA (b1042), curlin: experimental (RegulonDB)
  - csgC (b1043), curlin chaperone: experimental (RegulonDB)
Operon starting at b1040
  - csgF (b1038), curli assembly component CsgF: experimental (RegulonDB)
  - csgE (b1039), curli assembly component CsgE: experimental (RegulonDB)
  - csgG (b1037), curli secretion channel: experimental (RegulonDB)
  - csgD (b1040), DNA-binding transcriptional dual regulator CsgD: experimental (RegulonDB)
- pdeR (b1285), cyclic di-GMP phosphodiesterase PdeR: site TCCAGTTTTGGAAAAACGCCAGTTTTCAAACGAAAGTCAGTTAAAAAA, experimental (RegulonDB)
Operon starting at b1892
  - flhD (b1892), DNA-binding transcriptional dual regulator FlhD: site CACTTATCTAAGATTTTTCCTAAATCGAC, experimental (RegulonDB)
  - flhC (b1891), DNA-binding transcriptional dual regulator FlhC: experimental (RegulonDB)
Operon starting at b3510
  - hdeB (b3509), periplasmic acid stress chaperone HdeB: experimental (RegulonDB)
  - yhiD (b3508), inner membrane protein YhiD: experimental (RegulonDB)
  - hdeA (b3510), periplasmic acid stress chaperone HdeA: site ATAAAGTGAAAGAGCCGTCACGAATCAATTTCGACACTGAGGTTATAACCTGGTT, experimental (RegulonDB)
Operon starting at b3512
  - mdtF (b3514), multidrug efflux pump RND permease MdtF: experimental (RegulonDB)
  - gadE (b3512), DNA-binding transcriptional activator GadE: site AGGATGACATATTCGAAACGATAACGGCTAAGGAGCAAGTTATGATTTTTCTCATGAC, experimental (RegulonDB)
  - mdtE (b3513), multidrug efflux pump membrane fusion protein MdtE: experimental (RegulonDB)
Operon starting at b1493
  - gadC (b1492), L-glutamate:4-aminobutyrate antiporter: experimental (RegulonDB)
  - gadB (b1493), glutamate decarboxylase B: experimental (RegulonDB)
- osmY (b4376), osmotically inducible protein Y: experimental (RegulonDB)
- mlrA (b2127), DNA-binding transcriptional activator MlrA: site CAAAACTGCGTCTAAAGTTAAACCGGGAC, experimental (RegulonDB)

Regulator gene: b1921, DNA-binding transcriptional regulator FliZ
